Organism: Phaseolus vulgaris (Kidney bean) (French bean)

Sub-pathway: myo-inositol from D-glucose 6-phosphate
Step 1 of 2: Inositol-3-phosphate synthase, UniProt Q41107, EC 5.5.1.4
  D-glucose 6-phosphate = 1D-myo-inositol 3-phosphate [RHEA:10716]
  Cofactors: NAD(+)
  Location: Cytoplasm, cytosol. Nucleus
  Function: Key enzyme in myo-inositol biosynthesis pathway that catalyzes the conversion of glucose 6-phosphate to 1-myo-inositol 1-phosphate in a NAD-dependent manner.

Pathway: myo-inositol biosynthesis (polyol metabolism) in Phaseolus vulgaris (Kidney bean) (French bean).
